A KEGG ortholog group

Pathways:
* Herpes simplex virus 1 infection (map05168)

Diseases:
* Alternative complement pathway component defects (H00104)

Name of this ortholog: complement factor properdin
KEGG ortholog K15412
Symbol: CFP

Genes in model organisms:
* Homo sapiens (human): CFP
* Mus musculus (house mouse): Cfp
* Rattus norvegicus (rat): Cfp
* Danio rerio (zebrafish): si:ch73-237c6.1, cfp

References:
* Nolan KF et al. Molecular cloning of the cDNA coding for properdin, a positive regulator of the alternative pathway of human complement. Eur J Immunol 21:771-6 (1991) PMID:2009915
* Friedman HM et al. Novel mechanism of antibody-independent complement neutralization of herpes simplex virus type 1. J Immunol 165:4528-36 (2000) doi:10.4049/jimmunol.165.8.4528
